# YY1 (YY1 transcription factor) (part 2 of 2)

Organism: Homo sapiens
Source: OmniPath curated transcription factor targets

Targets, with the resources that list them, continued:
- ERBB3 (erb-b2 receptor tyrosine kinase 3): ENCODE-distal
- HNRNPD: ENCODE-proximal
- BROX: ENCODE-proximal
- GNPTG: ENCODE-proximal
- PECR: ENCODE-distal
- UGT2A3: ENCODE-distal
- HAMP: ENCODE-distal
- HLF: ENCODE-distal
- YARS2: ENCODE-proximal
- COX7C: CollecTRI, DoRothEA, ExTRI, NTNU.Curated, SIGNOR, TRRUST; PMID 20805357, 9092564
- KAT7: ENCODE-proximal
- ZNF185: ENCODE-proximal
- LARS2: ENCODE-proximal
- TP73: CollecTRI, DoRothEA, ExTRI, NTNU.Curated, TFactS, TRRUST; PMID 17980704, 18029729
- KRT31: ENCODE-distal
- PIGZ: ENCODE-distal
- CCDC43: CollecTRI, DoRothEA, DoRothEA-A, ENCODE-proximal, HOCOMOCO, JASPAR, ORegAnno; PMID 22951020
- MPDU1: ENCODE-proximal
- CD79B: ENCODE-distal
- FGF21: ENCODE-distal
- ALOX5AP: ENCODE-distal
- NDUFS2: ENCODE-proximal
- ECD: ENCODE-distal
- FMO3: CollecTRI, DoRothEA, TRRUST; PMID 17786630
- ARPC1A: ENCODE-distal
- HSD3B2: CollecTRI, DoRothEA, DoRothEA-A, ExTRI, HTRI, HTRIdb, NTNU.Curated, SIGNOR, TRRUST; PMID 15291746
- TESC: ENCODE-distal
- SPON2: ENCODE-distal
- FANCA: ENCODE-distal
- TPM1: ENCODE-distal
- TP53BP1: DoRothEA, ORegAnno; PMID 22951020
- MRPL36: ENCODE-proximal
- MRPS14: ENCODE-proximal
- SLC39A7: ENCODE-proximal
- ZIM2: ENCODE-distal
- CTCF: ARACNe-GTEx, CollecTRI, DoRothEA, ExTRI, GEREDB, HOCOMOCO, JASPAR, NTNU.Curated, TRRUST; PMID 9756895
- SFSWAP: ENCODE-proximal
- FAS: CollecTRI, DoRothEA, ExTRI, NTNU.Curated, TFactS, TRRUST; PMID 11418634, 16143308, 16784892, 17530016
- MAT1A: ENCODE-distal
- FTO (FTO alpha-ketoglutarate dependent dioxygenase): ENCODE-proximal
- PHF19: DoRothEA, ENCODE-proximal, ReMap
- BDKRB1: CollecTRI, DoRothEA, ExTRI, NTNU.Curated, TRRUST; PMID 15705059
- TBC1D22B (TBC1 domain family member 22B): ENCODE-proximal
- STARD13: ENCODE-distal
- CSNK2A1: ENCODE-proximal
- ALKBH8: ENCODE-proximal
- CDH15 (cadherin 15): ENCODE-distal
- MYO7A: ENCODE-distal
- C1S: ENCODE-distal
- XIRP1: ENCODE-distal
- ZNF207: ENCODE-proximal
- GLOD4: ENCODE-proximal
- EIF4A1: ENCODE-proximal
- AOC3: ENCODE-distal
- EDN1: ENCODE-distal
- SF3B3: ENCODE-proximal
- P2RY8: ENCODE-distal
- KRT5: ENCODE-distal
- BRAF: DoRothEA, ORegAnno; PMID 22951020
- IL1B: CollecTRI, CytReg, DoRothEA, ExTRI, NTNU.Curated, TRRUST; PMID 22467534
- TP53: CollecTRI, DoRothEA, ENCODE-proximal, ExTRI, FANTOM4, NTNU.Curated, ORegAnno, Pavlidis2021, TRRUST; PMID 10505791, 10634504, 10787423, 18391986, 8816507
- MYEOV: ENCODE-distal
- TPGS1 (tubulin polyglutamylase complex subunit 1): ENCODE-proximal
- KRT13: ENCODE-distal
- HLA-DRB1: ENCODE-distal
- GBA1: ENCODE-proximal
- HVCN1: ENCODE-distal
- ZBTB40: ENCODE-proximal
- CDH11 (cadherin 11): ENCODE-distal
- ZFP37: ENCODE-proximal
- SNX20 (sorting nexin 20): ENCODE-distal
- CCL13: CollecTRI, CytReg, DoRothEA, ExTRI, NTNU.Curated, TRRUST; PMID 12805085
- CLLU1: ENCODE-distal
- PSMB11 (proteasome subunit beta 11): ENCODE-proximal
- TDO2: CollecTRI, DoRothEA, TRRUST; PMID 10580097
- PHB2: ENCODE-proximal
- METTL25: ENCODE-proximal
- PIGV: ENCODE-proximal
- IPO8: ENCODE-proximal
- PDE4DIP (phosphodiesterase 4D interacting protein): ENCODE-proximal
- NDUFA9: ENCODE-proximal
- UFD1: ENCODE-proximal
- TIMM22: ENCODE-proximal
- TCP11L1: ENCODE-proximal
- CHRNB1: ENCODE-distal
- GDAP1: CollecTRI, DoRothEA, ExTRI, NTNU.Curated, SIGNOR, TRRUST; PMID 19720140
- RNASEH2A: ENCODE-distal
- NOP53: ENCODE-proximal
- ATXN10: CollecTRI, DoRothEA, DoRothEA-A, HOCOMOCO, JASPAR, ORegAnno; PMID 22951020
- UBE2L3: ENCODE-proximal
- CCNK: ENCODE-distal
- TXNRD1 (thioredoxin reductase 1): DoRothEA, ENCODE-distal, ReMap
- HLA-DPA1: ENCODE-distal
- PTBP1: ENCODE-proximal
- GNPDA2: ENCODE-distal
- DOK7: ENCODE-distal
- ITGB1BP1: ENCODE-distal
- ELOVL2 (ELOVL fatty acid elongase 2): ENCODE-distal
- PSMB5: ENCODE-proximal
- ZNF300: ENCODE-proximal
- SEMA3A: ENCODE-distal
- TMEM101: ENCODE-proximal
- UBIAD1: CollecTRI, ENCODE-proximal, Pavlidis2021; PMID 25772619
- RPA2 (replication protein A2): ENCODE-proximal
- BAGE: ENCODE-proximal
- NRF1 (nuclear respiratory factor 1): ENCODE-proximal
- BAGE2: ENCODE-proximal
- NEK6: DoRothEA, ENCODE-distal, ReMap
- RAF1: ENCODE-proximal
- ZBED5: ENCODE-proximal
- NELFA: ENCODE-proximal
- CD59: ENCODE-distal
- MRPL32: ENCODE-proximal
- UBA52: ENCODE-proximal
- PTHLH: ENCODE-distal
- ACP2: ENCODE-proximal
- FABP3: ENCODE-distal
- IPPK: ENCODE-proximal
- PDHX: DoRothEA, ORegAnno; PMID 22951020
- MRPS7: ENCODE-proximal
- ISCU (iron-sulfur cluster assembly enzyme): ENCODE-proximal
- HCAR2: ENCODE-distal
- DMKN: ENCODE-distal
- PRDM2: CollecTRI, DoRothEA, DoRothEA-A, ExTRI, HOCOMOCO, HTRI, HTRIdb, JASPAR, NTNU.Curated, ReMap, TRRUST; PMID 18488713
- TNS4: ENCODE-distal
- WDR82 (WD repeat domain 82): ARACNe-GTEx, CollecTRI, DoRothEA, DoRothEA-A, ORegAnno; PMID 22951020
- PRPSAP1: ENCODE-proximal
- PEX19: ENCODE-proximal
- GJB1: CollecTRI, ENCODE-distal, TFactS; PMID 12850269
- SP140: ENCODE-distal
- PREB: ENCODE-proximal
- COX20: ENCODE-proximal
- UROD: ENCODE-proximal
- GADD45GIP1 (GADD45G interacting protein 1): DoRothEA, ENCODE-proximal, HOCOMOCO, JASPAR, ORegAnno; PMID 22951020
- VEGFB: CollecTRI, DoRothEA, TRRUST; PMID 20660740
- GJA4: ENCODE-distal
- SLMAP: ENCODE-proximal
- PROM2: ENCODE-distal
- KIF15 (kinesin family member 15): ENCODE-proximal
- ARHGEF7: ENCODE-distal
- SRP9: ENCODE-proximal
- GAPDH: ENCODE-distal
- HCFC1: CollecTRI, DoRothEA, DoRothEA-A, ENCODE-proximal, ExTRI, HOCOMOCO, HTRI, HTRIdb, JASPAR, NTNU.Curated, TRRUST; PMID 23000143, 8661027
- FOXF1: ENCODE-distal
- CCDC90B: ENCODE-proximal
- MKKS: ENCODE-proximal
- UQCRH: ENCODE-proximal
- CCR5: CollecTRI, DoRothEA, ExTRI, GEREDB, NTNU.Curated, TRRUST; PMID 12571248, 15737629
- IFIT1: ENCODE-distal
- CCDC174: ENCODE-proximal
- YIPF6: ENCODE-proximal
- CENPO: ENCODE-proximal
- LRRC32: ENCODE-distal
- SCAF8 (SR-related CTD associated factor 8): ENCODE-proximal
- DLG1: CollecTRI, DoRothEA, DoRothEA-A, HOCOMOCO, JASPAR, ORegAnno; PMID 22951020
- TMED10 (transmembrane p24 trafficking protein 10): ENCODE-proximal
- SPN: ENCODE-distal
- SERPINF1: ENCODE-distal
- PEF1: ENCODE-proximal
- TRUB2: ENCODE-proximal
- NARS1: CollecTRI, DoRothEA, DoRothEA-A, ENCODE-proximal, HOCOMOCO, ORegAnno; PMID 22951020
- VPS35L: ENCODE-proximal
- IL21R: ENCODE-distal
- ITIH2: ENCODE-distal
- TMEM79: ENCODE-proximal
- TAB3: ENCODE-proximal
- EGFR: CollecTRI, DoRothEA, ExTRI, GEREDB, NTNU.Curated, ReMap, TRRUST; PMID 18391986, 22580610
- HDLBP: CollecTRI, DoRothEA, ENCODE-proximal, HOCOMOCO, JASPAR, ReMap, TFactS; PMID 11145566
- DNAJB4: CollecTRI, DoRothEA, ExTRI, NTNU.Curated, TFactS, TRRUST; PMID 15782117, 17510411, 21345358
- ZNF613: ENCODE-proximal
- COX6A1: CollecTRI, DoRothEA, TRRUST; PMID 10773445
- ANGEL2: ENCODE-proximal
- LSR: ENCODE-distal
- COQ4: ENCODE-proximal
- TXNDC15: ENCODE-proximal
- CENPL: ENCODE-proximal
- NDUFAF8: ENCODE-proximal
- KIR3DL1: CollecTRI, DoRothEA, TRRUST; PMID 23328843
- NUCLEOLIN: ENCODE-distal
- MCMBP: ENCODE-proximal
- TLR7: ENCODE-distal
- SUPT5H: ENCODE-proximal
- FUZ: ENCODE-proximal
- COQ5 (coenzyme Q5, methyltransferase): CollecTRI, DoRothEA, DoRothEA-A, ENCODE-proximal, HOCOMOCO, JASPAR, ORegAnno; PMID 22951020
- GATB: ENCODE-proximal
- HSPA5: CollecTRI, DoRothEA, DoRothEA-A, ExTRI, HTRI, HTRIdb, NTNU.Curated, SIGNOR, TFactS, TRRUST; PMID 15760841, 15899857, 16452489, 8972185
- TBC1D2: ENCODE-proximal
- ERBB2: CollecTRI, DoRothEA, ExTRI, GEREDB, NTNU.Curated, TFactS, TRRUST; PMID 15870067, 18218085, 19435870
- ABCB4: ENCODE-distal
- WRAP53: ENCODE-proximal
- CHRNG (cholinergic receptor nicotinic gamma subunit): ENCODE-distal
- VPS50: ENCODE-proximal
- VWF: CollecTRI, DoRothEA, ExTRI, NTNU.Curated, TRRUST; PMID 11522021, 23580145
- TLR6: ENCODE-distal
- AP2B1: ENCODE-proximal
- MTX1: DoRothEA, ORegAnno; PMID 22951020
- DLK2: ENCODE-distal
- PKP1: ENCODE-distal
- OXSR1: ENCODE-proximal
- C1R: ENCODE-distal
- KATNAL1: ENCODE-distal
- B3GALT6: ENCODE-proximal
- PPP1R21 (protein phosphatase 1 regulatory subunit 21): ENCODE-proximal
- ZNF484: ENCODE-proximal
- SIRT2: ENCODE-proximal
- HCST: ENCODE-distal
- DEDD: ENCODE-proximal
- FDPS: CollecTRI, DoRothEA, DoRothEA-A, HTRI, HTRIdb, TFactS, TRRUST; PMID 10318878
- METAP1D: ENCODE-proximal
- CSTF1: ENCODE-proximal
- EIF2D: ENCODE-proximal
- NOD2: ENCODE-distal
- UBR5: DoRothEA, ORegAnno; PMID 22951020
- PNISR: ENCODE-proximal
- SURF2: CollecTRI, DoRothEA, ExTRI, GEREDB, NTNU.Curated, TRRUST; PMID 10858544, 7607503, 8034020
- NDUFA13: ENCODE-proximal
- TMEM94: ENCODE-proximal
- KRT6A: ENCODE-distal
- PRR14: ENCODE-proximal
- TBL3: ENCODE-proximal
- SHLD1 (shieldin complex subunit 1): ENCODE-proximal
- C7orf25: ENCODE-proximal
- STK40: DoRothEA, ENCODE-proximal, ReMap
- CRYZ: ENCODE-proximal
- PPP1R12B: ENCODE-proximal
- PLCG2: DoRothEA, ENCODE-distal, ReMap
- HNRNPA1 (heterogeneous nuclear ribonucleoprotein A1): ENCODE-proximal
- KDM6A: DoRothEA, ORegAnno; PMID 22951020
- NFKBIB: ENCODE-proximal
- EPC1: ENCODE-proximal
- KRTDAP: ENCODE-distal
- EPAS1: CollecTRI, DoRothEA, ReMap, TRRUST; PMID 19483472
- SULT1A1: ENCODE-distal
- XPO6: ENCODE-proximal
- PNRC2: ENCODE-proximal
- SULT2A1 (sulfotransferase family 2A member 1): ENCODE-distal
- CARD8: ENCODE-proximal
- LRG1: ENCODE-distal
- NDUFS8: CollecTRI, DoRothEA, ExTRI, HOCOMOCO, HTRI, HTRIdb, NTNU.Curated; PMID 11955626
- GPR55: ENCODE-distal
- POLR2J3: ENCODE-distal
- POLR3D: ENCODE-proximal
- IRF7: CollecTRI, DoRothEA, TRRUST; PMID 22065573
- FXYD3: ENCODE-distal
- HPN: ENCODE-distal
- CETP: CollecTRI, DoRothEA, DoRothEA-A, ExTRI, HTRI, HTRIdb, NTNU.Curated, TFactS, TRRUST; PMID 10393213
- ZNF689: ENCODE-proximal
- LRIG2: CollecTRI, DoRothEA, TRRUST; PMID 22721266
- SPIB: ENCODE-distal
- IGFL3: ENCODE-distal
- OPRM1: CollecTRI, DoRothEA, DoRothEA-A, ExTRI, HTRI, HTRIdb, NTNU.Curated, TFactS, TRRUST; PMID 17990281, 19164126, 19765550
- UTP20: ENCODE-proximal
- RAET1L: ENCODE-distal
- TXNL4B: ENCODE-proximal
- ECE1: DoRothEA, ENCODE-distal, ReMap
- ITGAL: ENCODE-distal
- CPN2: ENCODE-distal
- SAFB2: ENCODE-proximal
- PPP1R10: ENCODE-proximal
- TMEM131: ENCODE-proximal
- IGFBP1: ENCODE-distal
- B3GNT5: ENCODE-distal
- COQ9: CollecTRI, DoRothEA, DoRothEA-A, ENCODE-proximal, HOCOMOCO, JASPAR, ORegAnno; PMID 22951020
- PRF1 (perforin 1): ENCODE-distal
- SLC39A9: ENCODE-proximal
- USP21: ENCODE-proximal
- MMRN2: ENCODE-distal
- FGA: ENCODE-distal
- GIT2: ENCODE-proximal
- SLC25A44: ENCODE-proximal
- RPL7 (ribosomal protein L7): ENCODE-distal
- IL12RB1: ENCODE-distal
- RHBDL1: ENCODE-distal
- CBX5: CollecTRI, DoRothEA, ENCODE-proximal, ExTRI, GEREDB, NTNU.Curated, TRRUST; PMID 19566924
- AGT: ENCODE-distal
- SULT1A3: ENCODE-distal
- HLA-DPB1: ENCODE-distal
- VIM: CollecTRI, ENCODE-distal, ExTRI, NTNU.Curated; PMID 22005459
- ACTR3B: ENCODE-proximal
- HLA-DRA: CollecTRI, DoRothEA, ENCODE-distal, ExTRI, GEREDB, NTNU.Curated, TRRUST; PMID 11533238, 19252299, 23041127
- ATXN7L2: ENCODE-proximal
- NPIPA1: ENCODE-distal
- ACTR8: ENCODE-proximal
- KRT6C: ENCODE-distal
- SP5: ENCODE-distal
- SULT1A4 (sulfotransferase family 1A member 4): ENCODE-distal
- RASAL3: ENCODE-distal
- RCL1: ENCODE-distal
- SDF4 (stromal cell derived factor 4): ENCODE-proximal
- LDLR: CollecTRI, DoRothEA, DoRothEA-A, ExTRI, HTRI, HTRIdb, NTNU.Curated, ReMap, TFactS, TRRUST; PMID 10224053, 10318878
- EP300: ARACNe-GTEx, CollecTRI, DoRothEA, DoRothEA-A, HOCOMOCO, JASPAR, ORegAnno; PMID 22951020
- HOXB7: CollecTRI, DoRothEA, TRRUST; PMID 12697323
- ZBTB17: ENCODE-proximal
- FBXO28: ENCODE-proximal
- SULT1A2: ENCODE-distal
- ZNF764: ENCODE-proximal
- CHFR: ENCODE-proximal
- HOXB13: CollecTRI, DoRothEA, ExTRI, NTNU.Curated, SIGNOR, TRRUST; PMID 19013255
- ETFB: ENCODE-distal
- ZNF326: ENCODE-proximal
- OSBPL11: ENCODE-proximal
- HIPK1: ENCODE-proximal
- IL4: CollecTRI, CytReg, DoRothEA, ExTRI, NTNU.Curated, TRRUST; PMID 11687571, 21989417
- EXOSC2: ENCODE-proximal
- IBA57: ENCODE-proximal
- SYCP2: ENCODE-distal
- MPC2: ENCODE-proximal
- CAMKMT: ENCODE-proximal
- RRM1: ENCODE-proximal
- RIF1: ENCODE-proximal
- G6PC1: ENCODE-distal
- C16orf54: ENCODE-distal
- NCDN: ENCODE-proximal
- QTRT1 (queuine tRNA-ribosyltransferase catalytic subunit 1): ENCODE-proximal
- CRK: ENCODE-proximal
- MYL2: ENCODE-distal
- RPS6KB2: ENCODE-proximal
- CYP3A5: CollecTRI, DoRothEA, TRRUST; PMID 22292071
- APOH (apolipoprotein H): ENCODE-distal
- LRRC8A: ENCODE-proximal
- HEPACAM: ENCODE-distal
- CPNE1: DoRothEA, ORegAnno; PMID 22951020
- DAXX: ENCODE-proximal
- ATPAF2 (ATP synthase mitochondrial F1 complex assembly factor 2): ENCODE-proximal
- SKAP1: ENCODE-distal
- COG1: ENCODE-proximal
- CYP1B1 (cytochrome P450 family 1 subfamily B member 1): ENCODE-distal
- FEM1A: ENCODE-proximal
- PSMD8: DoRothEA, ENCODE-proximal, HOCOMOCO, JASPAR, ORegAnno; PMID 22951020
- TMEM187: ENCODE-proximal
- LY86: ENCODE-distal
- CATSPERG: ENCODE-proximal
- S100A13: ENCODE-proximal
- VMA22: ENCODE-proximal
- HOXD1: ENCODE-distal
- CAMLG: ENCODE-proximal
- TTC31 (tetratricopeptide repeat domain 31): ENCODE-proximal
- MBD1: ENCODE-proximal
- SMAD7: CollecTRI, DoRothEA, ReMap, TRRUST; PMID 24369345
- NAPEPLD: ENCODE-proximal
- AIDA: ENCODE-proximal
- NOTUM: ENCODE-distal
- ADTRP: ENCODE-distal
- AFTPH: ENCODE-distal
- TTC17 (tetratricopeptide repeat domain 17): DoRothEA, ENCODE-proximal, HOCOMOCO, JASPAR, ORegAnno; PMID 22951020
- SLC68A1: ENCODE-proximal
- NPNT: ENCODE-distal
- PRMT1: ENCODE-distal
- IFI27: ENCODE-distal
- OPTN: ENCODE-distal
- FCGR3B: CollecTRI, DoRothEA, TRRUST; PMID 15153544
- PAH: ENCODE-distal
- OXA1L (OXA1L mitochondrial inner membrane insertase): ENCODE-proximal
- MORN4: ENCODE-proximal
- GPR162: ENCODE-distal
- CCDC124: ENCODE-proximal
- TSC1: ENCODE-proximal
- AHSG: ENCODE-distal
- SHD: ENCODE-distal
- CD37: ENCODE-distal
- DBH: CollecTRI, DoRothEA, GEREDB, PAZAR, TRRUST; PMID 8753872, 9705334
- RNF40 (ring finger protein 40): CollecTRI, DoRothEA, DoRothEA-A, HOCOMOCO, JASPAR, ORegAnno; PMID 22951020
- FCGR2B: CollecTRI, DoRothEA, ExTRI, NTNU.Curated, TRRUST; PMID 15153544, 17130130
- DLK1: ENCODE-distal
- NDUFB5: ENCODE-proximal
- SNX5: ENCODE-proximal
- FAM193B: ENCODE-proximal
- DPAGT1: ENCODE-proximal
- TFAP2A: CollecTRI, DoRothEA, TRRUST; PMID 18218085
- POSTN: CollecTRI, DoRothEA, ENCODE-distal, ExTRI, NTNU.Curated, SIGNOR, TRRUST; PMID 21839814
- KYAT1: ENCODE-proximal
- IVL: CollecTRI, DoRothEA, ExTRI, GEREDB, NTNU.Curated, TRRUST; PMID 15586248, 8550612
- STAT5A: ENCODE-distal
- INO80B: ENCODE-proximal
- NECAP1: ENCODE-proximal
- KRT1: ENCODE-distal
- LRPPRC: ENCODE-distal
- DNLZ: ENCODE-proximal
- ZNF143: ENCODE-proximal
- TAF5: ENCODE-proximal
- KNSTRN: ENCODE-proximal
- ST7L (suppression of tumorigenicity 7 like): DoRothEA, ORegAnno; PMID 22951020
- CIAPIN1: ENCODE-proximal
- CRELD2: ENCODE-proximal
- BAGE3: ENCODE-proximal
- VPS16: ENCODE-proximal
- CNNM2: ENCODE-proximal
- DPEP1: ENCODE-distal
- PCIF1: ENCODE-proximal
- SF1: DoRothEA, ORegAnno; PMID 22951020
- NR1H3 (nuclear receptor subfamily 1 group H member 3): DoRothEA, ENCODE-proximal, ORegAnno; PMID 22951020
- HDAC1: CollecTRI, DoRothEA, TRRUST; PMID 11532945
- KPTN: ENCODE-proximal
- TANGO6: ENCODE-proximal
- RPS27: ENCODE-proximal
- HSF1: CollecTRI, DoRothEA, DoRothEA-A, HOCOMOCO, JASPAR, ORegAnno; PMID 22951020
- UBE2G1: ENCODE-proximal
- GSDMA: ENCODE-distal
- ZNF747: ENCODE-proximal
- MRPL46: CollecTRI, DoRothEA, DoRothEA-A, ENCODE-proximal, HOCOMOCO, ORegAnno; PMID 22951020
- HLA-DQA1: ENCODE-distal
- COL1A2: CollecTRI, DoRothEA, TRRUST; PMID 8910550
- DHPS: ENCODE-proximal
- RACGAP1: ENCODE-proximal
- SOAT2: ENCODE-distal
- USF1: ENCODE-proximal
- ERAL1: ENCODE-proximal
- TM4SF5: ENCODE-distal
- RPGRIP1L: ENCODE-proximal
- MYO3B: ENCODE-distal
- CSTF2T: ENCODE-proximal
- ELOB: ENCODE-proximal
- PRDX3: DoRothEA, ORegAnno; PMID 22951020
- SLX4IP: ENCODE-proximal
- PDE4D: DoRothEA, ENCODE-distal, ReMap
- ZNF615: CollecTRI, DoRothEA, DoRothEA-A, ENCODE-proximal, HOCOMOCO, JASPAR, ORegAnno; PMID 22951020
